iCN718: CYS transport
Organism: Acinetobacter baumannii AYE
2 reactions.

1. L-cysteine transport via ABC system (CYSabc), EC 3.6.3.21
   ATP C10H12N5O13P3 [cytosol] + L-Cysteine [extracellular space] + H2O [cytosol] → ADP C10H12N5O10P2 [cytosol] + L-Cysteine [cytosol] + H+ [cytosol] + Phosphate [cytosol]

2. L cysteine reversible transport via proton symport (CYSt2r)
   L-Cysteine [extracellular space] + H+ [extracellular space] → L-Cysteine [cytosol] + H+ [cytosol]